MCM4 (minichromosome maintenance complex component 4)
Signalling relations curated in SPIKE. Organism: Homo sapiens.

Member of: MCM2-7 (complex); Mcm2-7 complex (complex); MCM (complex)
Upstream: MYCN activates (+) MCM4 by transcription regulation [Koppen 2007, PMID 17826980]
Upstream: MYC activates (+) MCM4 by transcription regulation. MYC putative target genes [Zeller 2006, PMID 17093053]
Interacts with: MCC (Y2H) [PMID 17145710]; ORC6 (Y2H) [PMID 15232106, 17145710]; ORC2 (Y2H) [PMID 17145710]; SUPT16H (IP) [PMID 16902406]; SSRP1 (IP) [PMID 16902406]; MCM7 (Y2H) [PMID 15232106, 17145710]; MCM6 (Y2H) [PMID 17145710]; MCM2 (Y2H) [PMID 17145710]; HAUS1 [PMID 15232106]; CCNA1 (Y2H) [PMID 15232106, 17145710]; GSTK1 (Y2H) [PMID 17145710, 17353931]; CDC5L (Y2H) [PMID 15232106, 17145710]